Glycine biosynthesis in Acinetobacter baumannii (strain AYE)

Class: Amino-acid biosynthesis

Sub-pathway: glycine from L-serine
Step 1 of 1: Serine hydroxymethyltransferase, gene glyA (ABAYE1171), UniProt B0VBB3, EC 2.1.2.1
  (6R)-5,10-methylene-5,6,7,8-tetrahydrofolate + glycine + H2O = (6S)-5,6,7,8-tetrahydrofolate + L-serine [RHEA:15481]
  Cofactors: pyridoxal 5'-phosphate
  Location: Cytoplasm
  Evidence for the pathway: by sequence model
